Anti-tumor activity of metformin: from metabolic and epigenetic perspectives
Anti-tumor activity of metformin: from metabolic and epigenetic perspectives. Xilan Yu, et al. Oncotarget. 2017 Jan 17;8(3):5619-5628. PMC5354934, F3

Insulin increases free IGF-1 levels by displacing IGF-1 from its binding protein. IGF-1 stimulates tumorigenesis by Ras/Raf/MEK/ERK and PI3K/PDK1/Akt/mTOR signal pathways. IGF-1 also negatively regulates PTEN, which inhibits PI3K/PDK1/Akt/mTOR signal pathway. Metformin reduces insulin and IGF-1 to inhibit cell proliferation and survival. IGF-1, insulin-like growth factor-1; PI3K, phosphoinositide 3-kinase; PDK1, phosphoinositide-dependent kinase 1; PTEN, phosphatase and tensin homolog.

Candidate Homo sapiens genes, from OCR of the figure and alias matching: IGF1, PDK1, MTOR
